uncharacterized protein
KEGG ortholog K09717
